3-(4-hydroxyphenyl)pyruvate biosynthesis

Organism: Arabidopsis thaliana
Source: AraCyc PMN 17

Reaction steps:
1. L-tyrosine + 2-oxoglutarate <=> 3-(4-hydroxyphenyl)pyruvate + L-glutamate (EC 2.6.1.1, 2.6.1.57, 2.6.1.5, 2.6.1.27; TYROSINE-AMINOTRANSFERASE-RXN)
   enzyme: aspartate transaminase, encoded by AT1G80360, AT5G36160, AT4G28420
   enzyme: L-tyrosine:2-oxoglutarate aminotransferase, encoded by TAA1 (AT1G70560); evidence: PMID 18394996, 18394997. Note: The TAA1 protein is involved in the formation of indole-3-pyruvate, a precursor to indole-3-acetate (IAA), a biologically important auxin that acts as a phytohormone in many plant species [PMID 18394996, 18394997, 15749753]. In vitro assays reveal that this pyridoxal 5'-phosphate (PLP)-dependent aminotransferase can act on a number of different L-amino acids, including L-phenylalaine, L-tyrosine, L-leucine, L-alanine, L-methionine, and L-glutamine using either pyruvate or 2-oxoglutarate as a cosubstrate [PMID 18394996]. However, enzymatic assays, in silico docking experiments, and mutant phenotypic analyses all suggest that L-tryptophan is the in vivo substrate for this enzyme [PMID 18394996, 18394997]. TAA1 has a Km of 0.29 mM and a Vmax of 12.9 μM/min when tested with L-tryptophan and pyruvate [PMID 18394996]. It is unclear whether pyruvate or 2-oxoglutarate is the more biologically relevant cosubstrate for this enzyme. The gene encoding this protein was identified in screens for shade avoidance mutants [PMID 18394996] and mutants with a weak ethylene insensitivity [PMID 18394997] suggesting that the auxin synthesized through a TAA1-mediated pathway is particularly important for the responses to specific environmental and hormonal stimuli. In addition, normal developmental processes, such as embryogenesis, that require proper auxin levels, are disrupted when TAA1 and one or more of its closely related family members (i.e. TAR1 and TAR2) are knocked-out in Arabidopsis plants [PMID 18394997]. This enzyme activity appears to be widely distributed in the plant kingdom, based on the ability of enzymatic extracts from 30 different species distributed among 16 families, to catalyze the formation of IPA in a transaminase reaction. Three species of algae also have this activity.
   enzyme: aromatic-amino-acid transaminase, encoded by ACS12 (AT5G51690); evidence: PMID 12968022. Note: When recombinantly expressed in E. coli, this enzyme was shown not to have ACS activity [PMID 12968022].
   enzyme: tyrosine transaminase, encoded by AT5G53970

Genes (6): AT1G80360, AT5G36160, TAA1, ACS12, AT4G28420, TAT7

Identifier: PWY-5886
Pathway class: Aromatic Compound Biosynthesis
Part of: superpathway of plastoquinol biosynthesis
Linked pathways: 3-(4-hydroxyphenyl)pyruvate -> plastoquinol-9 biosynthesis I -> vitamin E biosynthesis (tocopherols)
References: PMID 16008101

Summary:
Supporting evidence for this pathway in Arabidopsis thaliana col: This pathway is on the list of Common Viridiplantae Pathways (CVP) generated for the COMET project, which includes pathways that are thought to be present in all or most Viridiplantae species including algae. All UPP pathways are automatically imported into databases regardless of Pathologic predictions. Summary from MetaCyc: The conversion of L-tyrosine to 3-(4-hydroxyphenyl)pyruvate by an aminotransferase is a common reaction, found in most organisms. In some organisms it is part of degradative pathways (as in L-tyrosine degradation I) while in others it is part of biosynthetic pathways (as in plastoquinol-9 biosynthesis I). 3-(4-hydroxyphenyl)pyruvate is an central precursor, which is used for the synthesis of primary metabolites such as plastoquinone-9 and vitamin E, both important quinones found in all oxygenic photosynthetic organisms, as well as secondary metabolites, such as (R)-rosmarinate.
